Curated chemical-gene interactions, Comparative Toxicogenomics Database
Organism: Homo sapiens

Interactions in context:
- GSTT1 protein affects the metabolism of the compound (PMID 15683365)
- GSTT1 protein results in increased glutathionylation of the compound (PMID 19664997)

Compound: 4-nitrobenzyl chloride (MeSH C027562)
